MNXR179333: FORMALDEHYDE-DEHYDROGENASE-RXN

Reaction: NADH + formate = formaldehyde + NAD(+)
Not balanced or not checked.

The same reaction in each source database:
- ModelSEED rxn30668 (FORMALDEHYDE-DEHYDROGENASE-RXN; reac_326): NAD + Formaldehyde = NADH + Formate
